homochlorocyclizine
Homo sapiens, Comparative Toxicogenomics Database, MeSH C034022

Interactions in context:
- homochlorocyclizine inhibits the reaction [SLC22A2 protein results in increased uptake of 4-(4-dimethylaminostyryl)-1-methylpyridinium] (PMID 21599003)
